VGLL3
Organism: Homo sapiens
Identifier: A8MV65
Protein name: Transcription cofactor vestigial-like protein 3

Regulation collected from pathway and interaction resources:
- AR (Androgen receptor) regulates transcription of VGLL3 [HTRIdb; PMID 20610535]

Intercellular roles and location: intracellular